# Chlorinated lime (JP18)
KEGG drug D01727
Also called: Calcium hypochlorite

Properties:
  Formula: 2OCl. Ca
  Exact mass: 141.8901
  Mol weight: 142.98

Efficacy:
  Disinfectant

Classification:
  Classification of Japanese OTC drugs > Agents for sanitation > 81 Disinfectants
  Risk category of Japanese OTC drugs > Second-class OTC drugs > Not used for human > Disinfectants
  Drugs listed in the Japanese Pharmacopoeia > Chemicals

Cross-references:
  CAS: 7778-54-3
  PubChem: 7848790
  LigandBox: D01727
  NIKKAJI: J148.074J
